Reaction: L-Kynurenine + Hydroxyphenylpyruvate <-> Unknown + 4-(2-Aminophenyl)-2,4-dioxobutanoate (SABIO-RK)
MetaNetX Reaction: MNXR132499

Homo sapiens: kynurenine---oxoglutarate transaminase (EC 2.6.1.7), AADAT (Q8N5Z0). Source: Substrate specificity and structure of human aminoadipate aminotransferase/kynurenine aminotransferase II (PMID 18620547).
  L-Kynurenine + Hydroxyphenylpyruvate => Unknown + 4-(2-Aminophenyl)-2,4-dioxobutanoate; cofactor Pyridoxal phosphate; rate law Michaelis-Menten; recombinant; pH 7.4, 37 °C; kcat/Km(Hydroxyphenylpyruvate) 270 M^-1 s^-1, Km(Hydroxyphenylpyruvate) 0.0015 ± 0.0011 M, concentration(unknown compound) 0.04 mg/ml, concentration(Hydroxyphenylpyruvate) 0.00047 to 0.06 M, kcat 0.3933 ± 0.1583 s^-1, concentration(Pyridoxal phosphate) 4e-05 M, concentration(L-Kynurenine) 0.01 M